Enzyme: DNA N6-methyladenine demethylase
EC 1.14.11.51
Class: Oxidoreductases > Acting on paired donors, with incorporation or reduction of molecular oxygen > With 2-oxoglutarate as one donor, and incorporation of one atom of oxygen into each donor
Systematic name: DNA-N6-methyladenosine,2-oxoglutarate:oxygen oxidoreductase (formaldehyde-forming)
Also called: ALKBH1

[Reaction]
- N6-methyladenine in DNA + 2-oxoglutarate + O2 = adenine in DNA + formaldehyde + succinate + CO2

[Reactions in KEGG]
- DNA 6-methylaminopurine + 2-Oxoglutarate + Oxygen <=> DNA adenine + Formaldehyde + Succinate + CO2 (R11345)

[Substrates]
- N6-methyladenine in DNA; 2-oxoglutarate; O2

[Products]
- adenine in DNA; formaldehyde; succinate; CO2

[Comment]
- Contains iron(II). Catalyses oxidative demethylation of DNA N6-methyladenine, a prevalent modification in LINE-1 transposons, which are specifically enriched on the human X chromosome.

[Orthologs]
- alkylated DNA repair protein alkB homolog 1 (ALKBH1, K10765): human ALKBH1; Arabidopsis AT1G11780
- DNA N6-methyl adenine demethylase (ALKBH4, K10766): human ALKBH4

[History]
- EC 1.14.11.51 created 2016

[References]
- Wu TP et al. DNA methylation on N(6)-adenine in mammalian embryonic stem cells. Nature 532:329-33 (2016) PMID:27027282
